EC 1.14.99.29: deoxyhypusine monooxygenase (BRENDA) (part 2 of 2)
Reaction: [eIF5A]-deoxyhypusine + AH2 + O2 = [eIF5A]-hypusine + A + H2O

Kerscher, B.; Nzukou, E.; Kaiser, A. Assessment of deoxyhypusine hydroxylase as a putative, novel drug target (2010), Amino Acids, 38, 471-477.
Organisms: Bos taurus, Drosophila melanogaster, Homo sapiens, Plasmodium falciparum, Rattus norvegicus, Saccharomyces cerevisiae, Schizosaccharomyces pombe
Natural substrates and products: eIF5A-N6-(4-aminobutyl)-L-lysine + AH2 + O2 -> eIF5A-N6-(4-amino-2-hydroxybutyl)-L-lysine + A + H2O [Drosophila melanogaster, Homo sapiens, Rattus norvegicus, Saccharomyces cerevisiae, Bos taurus, Schizosaccharomyces pombe, Plasmodium falciparum]
Substrates and products: purified DOHH protein displays no phycocyanin lyase activity [Plasmodium falciparum]
Metals and ions: Fe2+ (required, active site-bound) [Drosophila melanogaster, Homo sapiens, Rattus norvegicus, Saccharomyces cerevisiae, Bos taurus, Schizosaccharomyces pombe, Plasmodium falciparum]
Activators (+): the enzyme requires addition of sulfhydryl groups for catalytic activity [Rattus norvegicus]
Inhibitors (-): 2,2'-dipyridyl (targets the active metalloenzyme and inhibits DOHH in human vascular endothelial cells) [Homo sapiens]; alkyl 4-oxo-piperidine 3 carboxylates (structurally related to dihydropyrimidines, most potent, putative DOHH inhibitors in vitro) [Plasmodium falciparum]; ciclopirox (targets the active metalloenzyme and inhibits DOHH in human vascular endothelial cells) [Homo sapiens]; deferiprone (targets the active metalloenzyme and inhibits DOHH in human vascular endothelial cells) [Homo sapiens]; deferoxamine (targets the active metalloenzyme and inhibits DOHH in human vascular endothelial cells) [Homo sapiens]; mimosine (targets the active metalloenzyme and inhibits DOHH in human vascular endothelial cells) [Homo sapiens]; mimosine (inhibits progression of cells from the G1 to S-phase by DOHH inhibition. DOHH reactivation occurs rapidly after inhibitor withdrawal and correlates with synchronized entry into the S-phase. Toxic in vivo) [Rattus norvegicus]; design of inhibitors against the human parasite enzyme from Plasmodium falciparum might profit from structural differences and the five HEAT-like repeats present in the parasite DOHH that differ in number and amino acid identity from its human orthologue, which contains four repeats [Homo sapiens]; design of inhibitors against the parasite enzyme might profit from structural differences and the five HEAT-like repeats present in the parasite DOHH that differ in number and amino acid identity from its human orthologue, which contains four repeats. Compounds related structurally to dihydropyrimidines, like the plant amino acid mimosine and the antifungal drug ciclopiroxolamine, are toxic and/or not effective in vivo as anti-malarial drugs in rodents [Plasmodium falciparum]; the active site is blocked by two catecholpeptides containing alpha 3,4-dihydroxybenzoyl- and alpha 2,3-dihydroxybenzoyl moiety. The 3,4-dihydroxybenzoyl-containing compound is more potent with a Ki of 32 mM [Rattus norvegicus]
Function: evolution (Plasmodium falciparum DOHH arose from an originally from an EF/type cyanobacterial phycobilin lyase by loss of function. It has a low FASTA score of 27 to its human counterpart) [Plasmodium falciparum]; malfunction (a mutated deoxyhypusine hydroxylase gene nero affects cell and organ size. However, nero is not required for cell viability. Loss of eIF5A causes phenotypes highly similar to nero but more severe than nero. Inhibition of Nero or eIF5A by RNAi causes a similar impairment in translation elongation) [Drosophila melanogaster]; malfunction (a mutation in the dohh gene causes defects in mitochondrial morphology, distribution and displayed synthetic defects in growth) [Schizosaccharomyces pombe]; metabolism (biosynthesis of hypusine occurs in two consecutive steps. In the first step, deoxyhypusine synthase transfers the 4-aminobutyl moiety to a specific lysine residue in eIF5A, while in the second step of hypusine biosynthesis, deoxyhypusine hydroxylase completes this posttranslational modification by hydroxylation) [Drosophila melanogaster, Homo sapiens, Rattus norvegicus, Saccharomyces cerevisiae, Bos taurus, Schizosaccharomyces pombe, Plasmodium falciparum]; antiretroviral effects of alpha-hydroxypyridones (i.e. mimosine and deferiprone) on HIV-1 multiplication in T-lymphocytic and promonocytic cell lines through deoxyhypusine hydroxylase inhibition [Homo sapiens]; physiological function (deoxyhypusine hydroxylase completes the modification of eukaryotic initiation factor 5A, eIF5A, through hydroxylation. Hypusination in eIF5A is a unique posttranslational modification. Hypusine-containing eIF5A promotes translation elongation) [Homo sapiens, Rattus norvegicus, Bos taurus, Plasmodium falciparum]; physiological function (deoxyhypusine hydroxylase completes the modification of eukaryotic initiation factor 5A, eIF5A, through hydroxylation. Hypusination in eIF5A is a unique posttranslational modification. Hypusine-containing eIF5A promotes translation elongation. Deoxyhypusinated eIF5A intermediate can fulfill the function of the hypusinated eIF5A in yeast) [Saccharomyces cerevisiae]; physiological function (deoxyhypusine hydroxylase completes the modification of eukaryotic initiation factor 5A, eIF5A, through hydroxylation. Hypusination in eIF5A is a unique posttranslational modification. Hypusine-containing eIF5A promotes translation elongation. The homologous dohh gene and its target eIF5A are required for cell growth and the regulation of autophagy. The Nero protein regulates eIF5A activity, eIF5A is upregulated in nero mutants) [Drosophila melanogaster]; physiological function (DOHH is required for the alignment of mitochondria along microtubules. Deoxyhypusine hydroxylase completes the modification of eukaryotic initiation factor 5A, eIF5A, through hydroxylation. Hypusination in eIF5A is a unique posttranslational modification. Hypusine-containing eIF5A promotes translation elongation) [Schizosaccharomyces pombe]
Source tissue: brain (expression at different developmental stages, highest specific activities of DOHH occur in the parietal cortex during the first 5 days of life. After this period, DOHH activity declines to less than 50% of the level in the newborn within 15 days) [Rattus norvegicus]; testis [Rattus norvegicus]
Subunits: x * 42000, SDS-PAGE [Plasmodium falciparum]; DOHHs from different species differ in their HEAT-like repeats [Drosophila melanogaster, Homo sapiens, Rattus norvegicus, Saccharomyces cerevisiae, Bos taurus, Schizosaccharomyces pombe, Plasmodium falciparum]
Molecular weight: 42000 Da (x * 42000, SDS-PAGE) [Plasmodium falciparum]
Cloning: gene dohh [Plasmodium falciparum]; gene dohh, cloned from a GST-ORF library in a biochemical genomics approach. The dohh gene complements a yeast deficient mutant YJR070C, expression as GST-tagged protein [Saccharomyces cerevisiae]; single copy gene dohh [Bos taurus]; single copy gene dohh, expression as GST-tagged protein, expression of the hypusine pathway genes in Escherichia coli as His-tagged proteins [Homo sapiens]
Purification: native enzyme is partially purified from testis [Rattus norvegicus]; native plasmodial DOHH by anion exchange chromatography and nickel affinity chromatography [Plasmodium falciparum]; recombinant GST-tagged DOHH by glutathione affinity chromatography [Saccharomyces cerevisiae]; recombinant GST-tagged DOHH by glutathione affinity chromatography. Recombinant His-tagged hypusine pathway enzymes from Escherichia coli by anion exchange and nickel affinity chromatography [Homo sapiens]
Application: drug development (the parasite enzyme is a potential target for antimalaria drug design) [Plasmodium falciparum]
Names used: deoxyhypusine hydroxylase [Drosophila melanogaster, Homo sapiens, Rattus norvegicus, Saccharomyces cerevisiae, Bos taurus, Schizosaccharomyces pombe, Plasmodium falciparum]; DOHH [Drosophila melanogaster, Homo sapiens, Rattus norvegicus, Saccharomyces cerevisiae, Bos taurus, Schizosaccharomyces pombe, Plasmodium falciparum]; DOHH belongs to a family of HEAT-like repeat proteins which comprise the Huntingtin protein, elongation factor 3, the protein phosphatase subunit 2A, and the target of rapamycin [Homo sapiens, Saccharomyces cerevisiae, Bos taurus, Plasmodium falciparum]

Cano, V.; Medrano, F.; Park, M.; Valentini, S. Evidence for conformational changes in the yeast deoxyhypusine hydroxylase Lia1 upon iron displacement from its active site (2010), Amino Acids, 38, 479-490.
Organisms: Saccharomyces cerevisiae
Protein: gene YJR070C or LIA1
Natural substrates and products: eIF5A-N6-(4-aminobutyl)-L-lysine + AH2 + O2 -> eIF5A-N6-(4-amino-2-hydroxybutyl)-L-lysine + A + H2O (activation of eIF5A); Lia1 contains HEAT-like repeats with a role for mediating protein-protein interactions
Substrates and products: eIF5A-N6-(4-aminobutyl)-L-lysine + AH2 + O2 -> eIF5A-N6-(4-amino-2-hydroxybutyl)-L-lysine + A + H2O
Metals and ions: Fe2+ (required, essential structural role for iron binding in addition to its contribution to the catalysis of hypusine formation in the eIF-5A precursor. Lia1 is an iron metalloenzyme. Determination of metal contents in purified enzyme samples, overview. The apoenzyme has a larger hydrodynamic size than the holoenzyme); Lia1 contains no cadmium, cobalt, chromium, copper, magnesium, manganese, nickel and zinc
Function: metabolism (the unique amino acid hypusine is formed exclusively in eIF5A by the successive action of deoxyhypusine synthase and deoxyhypusine hydroxylase); physiological function (the enzyme activates eIF5A, that plays a role in the elongation step of translation)
Variants: E113A (site-directed mutagenesis, the mutant is completely inactive in deoxyhypusine hydroxylation, structure comparison to the wild-type enzyme); E116A (site-directed mutagenesis, the mutant is completely inactive in deoxyhypusine hydroxylation, structure comparison to the wild-type enzyme); E116D (site-directed mutagenesis, the mutant is completely inactive in deoxyhypusine hydroxylation, structure comparison to the wild-type enzyme); E238A (site-directed mutagenesis, the mutant is completely inactive in deoxyhypusine hydroxylation, structure comparison to the wild-type enzyme); E271A (site-directed mutagenesis, the mutant is completely inactive in deoxyhypusine hydroxylation, structure comparison to the wild-type enzyme); E80A (site-directed mutagenesis, the mutant is completely inactive in deoxyhypusine hydroxylation, structure comparison to the wild-type enzyme); H112A (site-directed mutagenesis, the mutant is completely inactive in deoxyhypusine hydroxylation, structure comparison to the wild-type enzyme); H237A (site-directed mutagenesis, the mutant is completely inactive in deoxyhypusine hydroxylation, structure comparison to the wild-type enzyme); H270A (site-directed mutagenesis, the mutant is completely inactive in deoxyhypusine hydroxylation, structure comparison to the wild-type enzyme); H79A (site-directed mutagenesis, the mutant is completely inactive in deoxyhypusine hydroxylation, structure comparison to the wild-type enzyme)
Subunits: ability of Lia1 to undergo conformational changes, the active enzyme occurs in a stabilized and compact three-dimensional fold with bound metal. Loss of tertiary contacts upon iron displacement led to an elongated conformation of Lia1, in which the N- and C-terminal domains are no longer in close proximity to guarantee the proper orientation of the active groups within the active site pocket. Lia1 contains HEAT-like repeats with a role for mediating protein-protein interactions. Structure spectral analysis of iron-free and iron-bound enzyme, and effects of pH on Lia1 catalytic activity and tertiary structure, overview
Molecular weight: The apoenzyme has a larger hydrodynamic size than the holoenzyme
Cloning: gene LIA1, expression in Escherichia coli strain BL21(DE3) as GST-tagged protein
Purification: recombinant GST-tagged Lia1 from Escherichia coli strain BL21(DE3) by two steps of glutathione affinity chromatography and gel filtration. Separation of iron-free and iron-bound forms by gel filtration and native electrophoresis
Names used: deoxyhypusine hydroxylase; Lia1

Lee, N.; Tsang, F.; Shek, F.; Mao, M.; Dai, H.; Zhang, C.; Dong, S.; Guan, X.; Poon, R.; Luk, J. Prognostic significance and therapeutic potential of eukaryotic translation initiation factor 5A (eIF5A) in hepatocellular carcinoma (2010), Int. J. Cancer, 127, 968-976.
Organisms: Homo sapiens
Function: eIF5A is a prognostic factor for human hepatocellular carcinoma patients; physiological function (deoxyhypusine hydroxylase catalyze post-translational hypusination of eIF5A protein, that plays an important role in human hepatocellular carcinoma tumorigenesis and metastasis)
Localisation: cytoplasm
Source tissue: CL-48 cell; HEP-3B cell; Hep-G2 cell; hepatocellular carcinoma cell
Cloning: gene DOHH, quantitative real-time PCR expression analysis
Names used: deoxyhypusine hydroxylase; DOHH

Park, J.; Dias, C.; Lee, S.; Valentini, S.; Sokabe, M.; Fraser, C.; Park, M. Production of active recombinant eIF5A: Reconstitution in E. coli of eukaryotic hypusine modification of eIF5A by its coexpression with modifying enzymes (2011), Protein Eng. Des. Sel., 24, 301-309.
Organisms: Homo sapiens
Natural substrates and products: eIF5A-N6-(4-aminobutyl)-L-lysine + AH2 + O2 => eIF5A-N6-(4-amino-2-hydroxybutyl)-L-lysine + A + H2O (the DOHH reaction is irreversible)
Substrates and products: eIF5A-N6-(4-aminobutyl)-L-lysine + AH2 + O2 => eIF5A-N6-(4-amino-2-hydroxybutyl)-L-lysine + A + H2O
Function: evolution (hypusine occurs only in eukaryotes and certain archaea, but not in eubacteria); metabolism (eukaryotic translation initiation factor 5A, eIF5A, is the only cellular protein that contains the polyamine-modified lysine, hypusine, i.e. N6-(4-amino-2-hydroxybutyl)lysine, which is formed post-translationally by two consecutive enzymatic reactions catalyzed by deoxyhypusine synthase, DHS, and deoxyhypusine hydroxylase, DOHH); physiological function (Hypusine modification is essential for the activity of eIF5A and for eukaryotic cell proliferation. eIF5A binds to the ribosome and stimulates translation in a hypusine-dependent manner)
Variants: construction of a polycistronic vector encoding eIF5A, DHS and DOHH, overview
Cloning: construction of a polycistronic vector encoding eIF5A, DHS and DOHH, expression in Escherichia coli strain BL21(DE3), overview. Effects of time and temperature on the expression of recombinant proteins and hypusine modification, DOHH effectively hydroxylates all the eIF5A(Dhp), a deoxyhypusine-containing intermediate, formed
Names used: deoxyhypusine hydroxylase; DOHH

Epis, M.R.; Giles, K.M.; Kalinowski, F.C.; Barker, A.; Cohen, R.J.; Leedman, P.J. Regulation of expression of deoxyhypusine hydroxylase (DOHH), the enzyme that catalyzes the activation of eIF5A, by miR-331-3p and miR-642-5p in prostate cancer cells (2012), J. Biol. Chem., 287, 35251-35259.
Organisms: Homo sapiens
Protein: DOHH (Q9BU89) (gene dohh, substrain PEXT-1)
Natural substrates and products: [eIF5A]-deoxyhypusine + AH2 + O2 -> [eIF5A]-hypusine + A + H2O
Inhibitors (-): mimosine (synergistic growth inhibition with the combination of miR-331-3p and miR-642-5p and mimosine)
Function: physiological function (the enzyme catalyzes the activation of eukaryotic translation initiation factor, eIF5A, a protein essential for cell growth. Expression of DOHH is regulated by micro-RNAs miR-331-3p and miR-642-5p in prostate cancer cells, overview. Transient overexpression of miR-331-3p and/or miR-642-5p in DU-145 prostate cancer cells reduces DOHH mRNA and protein expression and inhibits cell proliferation)
Expression: down-regulated (transient overexpression of micro-RNA miR-331-3p and/or miR-642-5p in DU-145 prostate cancer cells reduces DOHH mRNA and protein expression and inhibits cell proliferation)
Source tissue: 22Rv-1 cell; DU-145 cell; LNCaP cell; LNCAP-C4-2B cell; PC-3 cell; prostate cancer cell; prostate gland epithelium; RWPE-1 cell
Cloning: gene dohh, quantitative expression analysis
Names used: deoxyhypusine hydroxylase; DOHH

Atemnkeng, V.A.; Pink, M.; Schmitz-Spanke, S.; Wu, X.J.; Dong, L.L.; Zhao, K.H.; May, C.; Laufer, S.; Langer, B.; Kaiser, A. Deoxyhypusine hydroxylase from Plasmodium vivax, the neglected human malaria parasite: molecular cloning, expression and specific inhibition by the 5-LOX inhibitor zileuton (2013), PLoS ONE, 8, e58318.
Organisms: Plasmodium vivax, Plasmodium vivax Salvador I
Protein: dohh (A5JZ19) (gene dohh, substrain PEXT-1) [Plasmodium vivax, Plasmodium vivax Salvador I]
Natural substrates and products: [eIF5A]-deoxyhypusine + AH2 + O2 -> [eIF5A]-hypusine + A + H2O [Plasmodium vivax, Plasmodium vivax Salvador I]
Substrates and products: [eIF5A]-deoxyhypusine + AH2 + O2 -> [eIF5A]-hypusine + A + H2O (product: product analysis by GC/MS and gel filtration) [Plasmodium vivax, Plasmodium vivax Salvador I]
Inhibitors (-): zileuton [Plasmodium vivax]
IC50: 0.0000125 mM for zileuton (recombinant His-tagged enzyme, pH 7.5, 37°C) [Plasmodium vivax]
Function: physiological function (deoxyhypusine hydroxylase completes hypusine biosynthesis in eukaryotic initiation factor (eIF-5A) which is the only cellular protein known to contain the unusual amino acid hypusine. Modified EIF-5A is important for proliferation of the malaria parasite) [Plasmodium vivax]
Subunits: x * 39010, recombinant His-tagged enzyme, SDS-PAGE [Plasmodium vivax]
Molecular weight: 39010 Da (x * 39010, recombinant His-tagged enzyme, SDS-PAGE) [Plasmodium vivax]
pH optimum: 7.5 (assay at) [Plasmodium vivax]
Temperature optimum: 37 °C (assay at) [Plasmodium vivax]
Cloning: gene dohh, sequence comparison, expression of His-tagged enzyme in Escherichia coli strain BL21(DE3) [Plasmodium vivax]
Purification: recombinant His-tagged enzyme from Escherichia coli strain BL21(DE3) by nickel affiniity chromatography [Plasmodium vivax]
Names used: deoxyhypusine hydroxylase [Plasmodium vivax]; DOHH [Plasmodium vivax]

von Koschitzky, I.; Gerhardt, H.; Laemmerhofer, M.; Kohout, M.; Gehringer, M.; Laufer, S.; Pink, M.; Schmitz-Spanke, S.; Strube, C.; Kaiser, A. New insights into novel inhibitors against deoxyhypusine hydroxylase from Plasmodium falciparum compounds with an iron chelating potential (2015), Amino Acids, 47, 1155-1166 .
Organisms: Plasmodium falciparum
Natural substrates and products: [eIF5A]-deoxyhypusine + AH2 + O2 -> [eIF5A]-hypusine + A + H2O
Inhibitors (-): 2-(4-methoxyphenyl)-6-[[2-(4-methoxyphenyl)-3H-benzimidazol-5-yl]methyl]-1H-benzimidazole (94.1% inhibition at 0.002 mM); N-phenyl-1-[1-(phenylmethyl)benzimidazol-2-yl]diazenylnaphthalen-2-amine (87.6% inhibition at 0.002 mM); N-[4-(3,4-diethoxyphenyl)-1,2,5-oxadiazole-3-yl]-3-methylbenzamide (92.6% inhibition at 0.002 mM); zileuton (i.e. N-[1-(1-benzothien-2-yl)ethyl]-N-hydroxyurea)
Subunits: x * 42000, SDS-PAGE
Cloning: expressed in Escherichia coli BL21 cells
Purification: Ni-NTA column chromatography, and Superdex 200 gel filtration
Names used: deoxyhypusine hydroxylase; DOHH

Caceres, C.J.; Angulo, J.; Contreras, N.; Pino, K.; Vera-Otarola, J.; Lopez-Lastra, M. Targeting deoxyhypusine hydroxylase activity impairs cap-independent translation initiation driven by the 5'untranslated region of the HIV-1, HTLV-1, and MMTV mRNAs (2016), Antiviral Res., 134, 192-206 .
Organisms: Homo sapiens
Protein: DOHH (Q9BU89)
Natural substrates and products: [eIF5A]-deoxyhypusine + AH2 + O2 => [eIF5A]-hypusine + A + H2O
Inhibitors (-): ciclopirox; deferiprone
Function: physiological function (the cellular concentration of the enzyme and its enzymatic activity play a role in HIV-1, HTLV-1 and MMTV IRES-mediated translation initiation)
Source tissue: HEK-293T cell
Subunits: x * 35000, SDS-PAGE
Names used: deoxyhypusine hydroxylase; DOHH

Quintas-Granados, L.I.; Carvajal Gamez, B.I.; Villalpando, J.L.; Ortega-Lopez, J.; Arroyo, R.; Azuara-Liceaga, E.; Alvarez-Sanchez, M.E. Bifunctional activity of deoxyhypusine synthase/hydroxylase from Trichomonas vaginalis (2016), Biochimie, 123, 37-51 .
Organisms: Trichomonas vaginalis
Natural substrates and products: [eIF5A]-deoxyhypusine + NADH + H+ + O2 -> [eIF5A]-hypusine + NAD+ + H2O
Cofactors: NAD+ (dependent on)
Inhibitors (-): N''-guanyl-1,7-diaminoheptane (competitive inhibition)
Subunits: homotetramer (4 * 43000, recombinant enzyme, SDS-PAGE); homotetramer (4 * 41000, native enzyme, SDS-PAGE)
Molecular weight: 170000 Da (gel filtration)
Names used: deoxyhypusine synthase/hydroxylase (bifunctional enzyme)

Belda-Palazon, B.; Nohales, M.A.; Rambla, J.L.; Acena, J.L.; Delgado, O.; Fustero, S.; Martinez, M.C.; Granell, A.; Carbonell, J.; Ferrando, A. Biochemical quantitation of the eIF5A hypusination in Arabidopsis thaliana uncovers ABA-dependent regulation (2014), Front. Plant Sci., 5, 202 .
Organisms: Arabidopsis thaliana
Protein: PF3D7_1302600 (Q8I701)
Natural substrates and products: [eIF5A]-deoxyhypusine + AH2 + O2 -> [eIF5A]-hypusine + A + H2O
Subunits: x * 37000, SDS-PAGE
Cloning: expressed in Escherichia coli BL21-CodonPlus (DE3) cells
Names used: deoxyhypusine hydroxylase; DOHH

Jasniewski, A.J.; Engstrom, L.M.; Vu, V.V.; Park, M.H.; Que, L. X-ray absorption spectroscopic characterization of the diferric-peroxo intermediate of human deoxyhypusine hydroxylase in the presence of its substrate eIF5a (2016), J. Biol. Inorg. Chem., 21, 605-618 .
Organisms: Homo sapiens
Protein: DOHH (Q9BU89)
Natural substrates and products: [eIF5A]-deoxyhypusine + AH2 + O2 -> [eIF5A]-hypusine + A + H2O
Metals and ions: Fe2+ (non-heme diiron enzyme)
Cloning: expressed in Escherichia coli BL21(DE3)pLysS cells
Purification: GSH-Sepharose resin column chromatography and Superdex 200 gel filtration
Names used: deoxyhypusine hydroxylase; DOHH

Frey, A.G.; Nandal, A.; Park, J.H.; Smith, P.M.; Yabe, T.; Ryu, M.S.; Ghosh, M.C.; Lee, J.; Rouault, T.A.; Park, M.H.; Philpott, C.C. Iron chaperones PCBP1 and PCBP2 mediate the metallation of the dinuclear iron enzyme deoxyhypusine hydroxylase (2014), Proc. Natl. Acad. Sci. USA, 111, 8031-8036 .
Organisms: Homo sapiens
Protein: DOHH (Q9BU89)
Natural substrates and products: [eIF5A]-deoxyhypusine + AH2 + O2 -> [eIF5A]-hypusine + A + H2O
Metals and ions: Iron (dinuclear iron enzyme)
Source tissue: HEK-293T cell; Huh-7 cell
Subunits: x * 39000, FLAG-tagged enzyme, SDS-PAGE
Names used: deoxyhypusine hydroxylase; DOHH

Martinez-Rocha, A.L.; Woriedh, M.; Chemnitz, J.; Willingmann, P.; Kroeger, C.; Hadeler, B.; Hauber, J.; Schaefer, W. Posttranslational hypusination of the eukaryotic translation initiation factor-5A regulates Fusarium graminearum virulence (2016), Sci. Rep., 6, 24698 .
Organisms: Fusarium graminearum
Protein: PF3D7_1302600 (Q8I701)
Natural substrates and products: [eIF5A]-deoxyhypusine + AH2 + O2 -> [eIF5A]-hypusine + A + H2O
Function: physiological function (an enzyme-overexpressing mutant has low virulence towards maize)
Subunits: x * 36000, calculated from amino acid sequence
pI: 4.5 (calculated from amino acid sequence)
Names used: deoxyhypusine hydroxylase; DOHH

Han, Z.; Sakai, N.; Boettger, L.H.; Klinke, S.; Hauber, J.; Trautwein, A.X.; Hilgenfeld, R. Crystal structure of the peroxo-diiron(III) intermediate of deoxyhypusine hydroxylase, an oxygenase involved in hypusination (2015), Structure, 23, 882-892 .
Organisms: Homo sapiens
Protein: DOHH (Q9BU89)
Natural substrates and products: [eIF5A]-deoxyhypusine + AH2 + O2 -> [eIF5A]-hypusine + A + H2O
Metals and ions: Iron (non-heme diiron enzyme)
Crystal structure: in complex with glycerol, hanging drop vapor diffusion method, using 30% polyethylene glycol 6000 (w/v), 400 mM guanidinium hydrochloride, 100 mM Bis-Tris propane (pH 7.2-7.4).
Cloning: expressed in Escherichia coli BL21(DE3) cells
Purification: GST column chromatography and Superdex 75 gel filtration
Names used: deoxyhypusine hydroxylase; DOHH